PUSL1
Organism: Homo sapiens
Identifier: Q8N0Z8
Protein name: tRNA pseudouridine synthase-like 1

Regulation collected from pathway and interaction resources:
1. E2F4 (Transcription factor E2F4) regulates transcription of PUSL1 [ARACNe-GTEx, JASPAR, PAZAR, DoRothEA confidence B; PMID 21247883]

Intercellular roles and location: intracellular